suberic acid
Rattus norvegicus, Comparative Toxicogenomics Database, MeSH C005738

Effects on cell and tissue processes:
- [Indomethacin affects carboxylic acid metabolic process] which results in decreased abundance of suberic acid, in Urine (PMID 36868495)
- [paclobutrazol affects fatty acid metabolic process] which results in decreased abundance of suberic acid, in Urine (PMID 35298131)
